Text mining of the figure suggests these Homo sapiens genes: JUN, JUNB, MAPK14, JUND, FOS, FOSB, MAPK10, MAPK12, FOSL1, MAPK9, MAPK3, MAPK8, FOSL2, MAPK1, MAP2K1, NR1H2, TP53, MAPK11, MAPK13, ATR, MAP2K2, NFKB1, CHEK1

Caption: Representation of the mechanisms of UV-induced cellular response in skin: 1) UV-radiation is absorbed by the genomic DNA and causes direct DNA damage through the formation of CPDs and (6–4) PPs. The formation of these photoproducts further triggers the ATR signaling pathway to activate Chk1 and p53. Activated p53 further initiates cell cycle arrest, DNA repair and/or apoptosis. In the case where repair and tumor suppressor functions are compromised, mutations occur that eventually lead to skin cancer. 2) Molecules in the mitochondria such as porphyrins absorb UV radiation to generate reactive oxygen species (ROS). These ROS can either cause DNA damage, or activate the MAPK pathway through ERK1/2, JNK or p38 MAPK, which in turn activates transcription factors AP-1 and NF-κB. These pathways regulate inflammation, cellular proliferation, and apoptosis, and the presence of ROS destabilizes these processes and induce cellular stress.
Paper: Impact of the Circadian Clock on UV-Induced DNA Damage Response and Photocarcinogenesis. Panshak Dakup, et al. Photochem Photobiol. ;93(1):296-303. PMC5315601, Figure 1
Pathway figure: Representation of the mechanisms of UV-induced cellular response in skin: 1) UV-radiation is absorbed by the genomic DNA and causes direct DNA damage through the formation of CPDs and (6–4) PPs
